# ARHGEF12
Type: protein
Organism: Homo sapiens
Identifier: Q9NZN5
Protein name: Rho guanine nucleotide exchange factor 12

Curated causal relations that act on it:
GNA12 (Guanine nucleotide-binding protein subunit alpha-12) up-regulates the activity of ARHGEF12 by binding.
  Evidence (PMID 12024019; Mus musculus): P115 RhoGEF stimulates the intrinsic GTP hydrolysis activity of G alpha 12/13 subunits and acts as an effector for G13-coupled receptors by linking receptor activation to RhoA activation.

GNA13 (Guanine nucleotide-binding protein subunit alpha-13) up-regulates the activity of ARHGEF12 by binding.
  Evidence (PMID 12024019; Mus musculus, NIH-3T3 cell): P115 RhoGEF stimulates the intrinsic GTP hydrolysis activity of G alpha 12/13 subunits and acts as an effector for G13-coupled receptors by linking receptor activation to RhoA activation.

GNAQ (Guanine nucleotide-binding protein G(q) subunit alpha) up-regulates the activity of ARHGEF12 by binding.
  Evidence (PMID 12024019; Mus musculus, NIH-3T3 cell): Leukemia-associated Rho guanine nucleotide exchange factor promotes G alpha q-coupled activation of RhoA.

PTK2 (Focal adhesion kinase 1) up-regulates the activity of ARHGEF12 by phosphorylation.
  Evidence (PMID 19273616; Homo sapiens): These results suggest that LARG is phosphorylated on tyrosine by FAK after stimulation with RGMa.